Organism: Clostridium acetobutylicum ATCC 824
Source: RegPrecise 3
Regulator type: RNA regulatory element
Size: 2 genes in 2 operons
Method: comparative genomics reconstruction; positions are relative to the first gene's start codon

Regulated operons:
Operon ileS
  Element: GAAAATAGTGTAGAA... at -346 (score 84.1)
  ileS (CAC3038): Isoleucyl-tRNA synthetase (EC 6.1.1.5)
Operon brnQ
  Element: TATAAATTCTATGAA... at -340 (score 104.3)
  brnQ (CAC1610): Branched-chain amino acid transport system carrier protein

Regulon: T-box(Ile) regulon
Biological process: Amino acid metabolism
Effector: Ile-tRNA
Regulator family: RF00230
Regulog: T-box(Ile) - Clostridiaceae
